RANGAP1 (Homo sapiens): relations recorded in PhosphoSitePlus

RANGAP1 has its phosphorylation controlled by CDK1 [PMID 15037602]; CSNK2A1 [PMID 16428860, 18669648, 21983960]; PRKCQ [PMID 34110283].
RANGAP1 has its state changed by CDK1 [PMID 15037602, 21878504, 21987589].